2-(1H-indol-3-yl)-3-pentylamino-maleimide
Homo sapiens, Comparative Toxicogenomics Database, MeSH C503757

Effects on cell and tissue processes:
- 2-(1H-indol-3-yl)-3-pentylamino-maleimide inhibits the reaction [Hydrogen Peroxide results in decreased cellular metabolic process], in HL-60 Cells (PMID 15878276)
